tgif1 (ZFIN:ZDB-GENE-030131-475)
GO-CAM causal activity model. Organism: Danio rerio.

Annotated activities:
- tgif1 acts causally upstream of or within photoreceptor cell differentiation [PMID 30615274]
- tgif1 acts causally upstream of or within sensory epithelium regeneration [PMID 23918319]
- tgif1 acts causally upstream of or within forebrain anterior/posterior pattern specification [PMID 17998248]
- tgif1 acts causally upstream of or within regulation of stem cell proliferation [PMID 23918319]
- tgif1 acts causally upstream of or within regulation of transforming growth factor beta receptor signaling pathway [PMID 23918319]
- tgif1 acts causally upstream of or within regulation of retinoic acid receptor signaling pathway [PMID 17998248]
- tgif1 acts causally upstream of or within brain morphogenesis [PMID 17998248]